Regulator: TIM8A-TIM13 mitochondrial intermembrane space protein transporter complex
Type: complex
Organism: Homo sapiens
Identifier: SIGNOR-C707
Members: TIMM8A, TIMM13

Targets:
- TIM8A-TIM13 mitochondrial intermembrane space protein transporter complex (complex) up-regulates the activity of Cytochrome c oxidase-Mitochondrial respiratory chain complex IV (complex) by binding. PMID 37272231